ubiquinol
Danio rerio, Comparative Toxicogenomics Database, MeSH C003741

Effects on cell and tissue processes:
- [azo rubin S affects ubiquinone metabolic process] which results in decreased abundance of ubiquinol, in Embryo, Nonmammalian (PMID 35146542)
